Protein complexes predicted from mass spectrometry experiments, hu.MAP 3.0, confidence level 2 of 6 (1 is the highest)
Organism: Homo sapiens
Each line gives the genes, then the name.

TGFBR2, RELT -> Complex 06149.1
IFI30, CXCL3, DAPK1, PLB1, UBE3B, MPLKIP -> Complex 06150.1
OR10H2, IL10RB -> Complex 06151.1
TIRAP, TEP1 -> Complex 06152.1
TPM3, TPM2, TPM1, TPM4, CROCC, LUZP1 -> Complex 06153.1
GPR183, ORMDL2, TMED8, DOLPP1, FAM193B, NRXN3 -> Complex 06154.1
HTRA3, SCGB2A2, NOMO2, BRINP3, ADAMTS17, NXPE3 -> Complex 06155.1
MSH5, TMEM41A -> Complex 06156.1
LARGE1, GAA -> Complex 06157.1
MYF6, ID1, ID2, NHLH2, ASCL4, TWIST2, FERD3L, TCF12 -> Complex 06158.1
HSF2BP, BRME1, RNF135 -> Complex 06159.1
MUC20, RBM15 -> Complex 06160.1
ZNF354A, RPS19, SP110, ZNF236 -> Complex 06161.1
DHRS12, DUSP14, S100A3, PLCD1, SELENBP1, CALHM4, HEPHL1, LYG2, DSG4, IL31RA, CSGALNACT1, LRRC15, OR51E2, NEU2, CRYBG1 -> Complex 06162.1
LRRN2, MT-ND6, FGFR1, FGFR2, FGFR3, ROR1, IGDCC3, JAM3, CLEC4A -> Complex 06163.1
TOP3B, FXR1, FMR1 -> Complex 06164.1
ZBED1, ZNF576, ZBTB40 -> Complex 06165.1
MX1, RMP24, TPRG1 -> Complex 06166.1
FAM76B, THAP2 -> Complex 06167.1
MDM4, CSNK1A1L, PELI1 -> Complex 06168.1
BMPR1B, SLC6A8, TPRA1 -> Complex 06169.1
SLIT1, HTR1B, SLC1A4, GALNT3, XXYLT1, ELOVL1 -> Complex 06170.1
MEX3A, ENPP6, MEX3B, SACS -> Complex 06171.1
SLC35A2, TMED6, LRP12 -> Complex 06172.1
ZNF821, MBD3L2, BCL11A -> Complex 06173.1
TRMT10C, HSD17B10, SLC35B3 -> Complex 06174.1
RFX3, FOXJ1, MTMR4 -> Complex 06175.1
CCL22, KDM4A, DPP8 -> Complex 06176.1
BHLHE40, CDC25A, HIVEP2, CDC34, TFAP4, SPANXN3, ZNF704, UBE2R2, USP37, FBXW11, NUDC, BTRC -> Complex 06177.1
NUDT3, NUDT10 -> Complex 06178.1
RRAS, RAC3, RRAS2, RAP1A, RAP2C -> Complex 06179.1
CD247, GOPC -> Complex 06180.1
CAVIN3, MRFAP1L1, MRFAP1 -> Complex 06181.1
MARCHF5, OR12D3, CACFD1 -> Complex 06182.1
BHLHA15, CHCHD10 -> Complex 06183.1
ALDH5A1, GNPNAT1, MSRB2 -> Complex 06184.1
HDAC3, TBL1X, NCOR1, GPS2, ANKRD11, WDR87, TBL1Y, TBL1XR1, NCOR2 -> Complex 06185.1
WTIP, PPP2R3A, SFRP4, LIMD1, ZNF580 -> Complex 06186.1
RPN1, DDOST, SSR4, MAGT1 -> Complex 06187.1
CNP, IFI35, NMI -> Complex 06188.1
